# KSHV LANA to p21-cell cycle G1/S
KEGG network element N00169, Homo sapiens
Type: Pathogen

Definition:
LANA -| TP53

Steps:
1) LANA (vLANA) inhibits TP53.

Perturbants:
* K21664 (LANA)  vLANA; KSHV latency-associated nuclear antigen

Genes:
* TP53; tumor protein p53 (GeneID 7157)

Network maps:
* Cell cycle (cancer) (nt06230)
* Kaposi sarcoma-associated herpesvirus (KSHV) (nt06164)

Pathways:
* Kaposi sarcoma-associated herpesvirus infection (hsa05167)

Diseases:
* Kaposi sarcoma (H00041)

References:
* Schulz TF. Kaposi's sarcoma-associated herpesvirus (human herpesvirus 8): epidemiology and pathogenesis. J Antimicrob Chemother 45 Suppl T3:15-27 (2000) doi:10.1093/jac/45.suppl_4.15
* Cai Q et al. Molecular biology of Kaposi's sarcoma-associated herpesvirus and related oncogenesis. Adv Virus Res 78:87-142 (2010) doi:10.1016/B978-0-12-385032-4.00003-3
* Direkze S and Laman H. Regulation of growth signalling and cell cycle by Kaposi's sarcoma-associated herpesvirus genes. Int J Exp Pathol 85:305-19 (2004) doi:10.1111/j.0959-9673.2004.00407.x
* Mesri EA et al. Kaposi's sarcoma and its associated herpesvirus. Nat Rev Cancer 10:707-19 (2010) doi:10.1038/nrc2888
